3-Hydroxy-2-methylpyridine-4,5-dicarboxylate
KEGG compound C04604

Properties
- Formula: C8H7NO5
- Exact mass: 197.0324
- Mol weight: 197.14

Reactions
- 3-Hydroxy-2-methylpyridine-4,5-dicarboxylate <=> 3-Hydroxy-2-methylpyridine-5-carboxylate + CO2 (R03461, EC 4.1.1.51)
- 3-Hydroxy-2-methylpyridine-4,5-dicarboxylate + NADH + H+ <=> 2-Methyl-3-hydroxy-5-formylpyridine-4-carboxylate + H2O + NAD+ (R04524, EC 1.2.1.100)

Pathways
- Vitamin B6 metabolism (map00750)
- Microbial metabolism in diverse environments (map01120)

Cross-references
- PubChem: 7197
- ChEBI: 17978
- J-GLOBAL: J102.235K
